Pathway figure: Molecular Effects of Environmental Enrichment on Alzheimer’s Disease
Paper: The Molecular Effects of Environmental Enrichment on Alzheimer’s Disease. Anthony Kin Yip Liew, et al. Mol Neurobiol. 2022;59(12):7095-7118. PMC9616781, F3

Caption: Simple summary of the effects of EE in AD. EE causes an increase in mature NGF and BDNF levels, leading to activation of the MAPK/ERK and PI3k-Akt pathways. Consequently, activation of these pathways leads to increased cell proliferation, increased synaptic plasticity, neurogenesis and increased cell survival in the brain. Activation of the PI3k-Akt pathway could also inhibit tau hyperphosphorylation and reduce Aβ expression levels in the brain. EE also indirectly downregulates the JNK pathway as it facilitates the conversion of proNGF to mature NGF. Downregulation of the JNK pathway mainly leads to reduced cell death in the brain, but could also reduce tau hyperphosphorylation and decrease Aβ expression levels
